Pathway: L-valine biosynthesis
Organism: Stenotrophomonas maltophilia (strain R551-3)

Class: Amino-acid biosynthesis

Sub-pathway: L-valine from pyruvate
Step 3 of 4: Dihydroxy-acid dehydratase, gene ilvD (Smal_3851), UniProt B4SMU1, EC 4.2.1.9
  (2R)-2,3-dihydroxy-3-methylbutanoate => 3-methyl-2-oxobutanoate + H2O [RHEA:24809]
  (2R,3R)-2,3-dihydroxy-3-methylpentanoate => (S)-3-methyl-2-oxopentanoate + H2O [RHEA:27694]
  Cofactors: [2Fe-2S] cluster, Mg(2+)
  Evidence for the pathway: by sequence model
